Drug: Choline C-11
KEGG drug D10498

[Properties]
Formula: C5H14NO
Exact mass: 103.1190
Mol weight: 104.17

[Efficacy]
Diagnostic aid (contrast medium), Radioactive agent

[Classification]
New drug approvals in the USA [br08319.html] > New molecular entities and new therapeutic biological products
New drug approvals in the USA, Europe and Japan [br08328.html] > Approval dates by FDA, EMA and PMDA

[Comment]
Product: D10498<US>

[Cross-references]
CAS: 94793-58-5
PubChem: 172232591
